Three routes for isoleucine biosynthesis (see the text)
Amino Acid Biosynthesis in the Halophilic Archaeon Haloarcula hispanica. Michel Hochuli, et al. J Bacteriol. 1999 May;181(10):3226-3237. PMC93780, F2

Three routes for isoleucine biosynthesis (see the text). Pyruvate and acetyl-CoA are the precursors for Ile synthesis via the pyruvate pathway (route 1) (), threonine and pyruvate are the precursors for Ile synthesis via the threonine pathway (route 2) (, , ), and glutamate and pyruvate are the precursors for Ile synthesis via the glutamate pathway (route 3) (, ). α-Ketobutyrate is a common intermediate in these three pathways.
